Reaction: (9Z)-hexadecenoate + H(+) + a 1-acyl-sn-glycero-3-phosphoethanolamine (n-C16:1) = Phosphatidylethanolamine (dihexadec-9enoyl, n-C16:1) + H2O
Mass and charge balanced.
Compounds:
- (9Z)-hexadecenoate (MNXM1107900; chebi:32372), C16H29O2, charge -1, SMILES CCCCCC/C=C\CCCCCCCC(=O)[O-]
- H(+) (MNXM1; mnx:PROTON), H, charge 1, SMILES [H+]
- a 1-acyl-sn-glycero-3-phosphoethanolamine (n-C16:1) (MNXM6601; metacycM:CPD0-2151), C21H42NO7P, charge 0, SMILES CCCCCCCCC=CCCCCCC(=O)OC[C@@H](O)COP(=O)([O-])OCC[NH3+]
- Phosphatidylethanolamine (dihexadec-9enoyl, n-C16:1) (MNXM739592; biggM:pe161), C37H70NO8P, charge 0, SMILES CCCCCCC=CCCCCCCCC(=O)OCC(COP(=O)([O-])OCC[NH3+])OC(=O)CCCCCCCC=CCCCCCC
- H2O (WATER; mnx:WATER), H2O, charge 0, SMILES [H]O[H]

The same reaction in each source database:
- BiGG: H+ + Hexadecenoate (n-C16:1) + 1-Acyl-sn-glycero-3-phosphoethanolamine (n-C16:1) = H2O H2O + Phosphatidylethanolamine (dihexadec-9enoyl, n-C16:1)
- BiGG: 1-Acyl-sn-glycero-3-phosphoethanolamine (n-C16:1) + H+ + Hexadecenoate (n-C16:1) = H2O H2O + Phosphatidylethanolamine (dihexadec-9enoyl, n-C16:1)

Names: Phospholipase A2 (16:1(9Z)/16:1(9Z)) (phosphatidylethanolamine); Phospholipase A2 (phosphatidylethanolamine, n-C16:1) (periplasm)

Source identifiers: BiGG PLA2PE_HDE_HDE_c, BiGG PLIPA2E161pp
MetaNetX MNXR103000
